Participants:
- phlorizin: CHEBI:8113; formula C21H24O10, charge 0; SMILES O=C(CCc1ccc(O)cc1)c1c(O)cc(O)cc1O[C@@H]1O[C@H](CO)[C@@H](O)[C@H](O)[C@H]1O
- H2O [water]: CHEBI:15377; formula H2O, charge 0; SMILES O
- phloretin: CHEBI:17276; formula C15H14O5, charge 0; SMILES O=C(CCc1ccc(O)cc1)c1c(O)cc(O)cc1O
- beta-D-glucose [β-D-glucose]: CHEBI:15903; formula C6H12O6, charge 0; SMILES OC[C@H]1O[C@@H](O)[C@H](O)[C@@H](O)[C@@H]1O
Reaction SMILES (left to right): O=C(CCC1=CC=C(O)C=C1)C1=C(O)C=C(O)C=C1O[C@@H]1O[C@H](CO)[C@@H](O)[C@H](O)[C@H]1O.[H]O[H]>>O=C(CCC1=CC=C(O)C=C1)C1=C(O)C=C(O)C=C1O.OC[C@H]1O[C@@H](O)[C@H](O)[C@@H](O)[C@@H]1O
Status: approved, chemically balanced.

Enzymes curated in Swiss-Prot (4 proteins, 4 organisms):
- Homo sapiens (Human): LCT, Lactase/phlorizin hydrolase (P09848; physiological direction left-to-right; experimental; PMID:12594539, PMID:3929764, PMID:9762914)
- Rattus norvegicus (Rat): Lct, Lactase/phlorizin hydrolase (Q02401; physiological direction left-to-right; experimental; PMID:4752949)
- Oryctolagus cuniculus (Rabbit): LCT, Lactase/phlorizin hydrolase (P09849; physiological direction left-to-right; by similarity)
- Ovis aries (Sheep): LCT, Lactase/phlorizin hydrolase (W5PLZ6; physiological direction left-to-right; by similarity)

Literature: PMID:11106409, PMID:12594539, PMID:5774775, PMID:3929764, PMID:10692580, PMID:4752949

These participants make up RHEA:69639: phlorizin + H2O = phloretin + beta-D-glucose
Gene Ontology function: GO:0140749 phlorizin hydrolase activity
Cross-references: MetaCyc RXN-22887
Comment: Published in: "The configurations at the anomeric carbon of the reaction products of some digestive carbohydrases." Semenza, G., Curtius, H.-C., Raunhardt, O. & Muller, M. (1969) Carbohydr. Res.10, 417-428.
